Equation: nonaflavuxanthin + dimethylallyl diphosphate + A + H2O = flavuxanthin + AH2 + diphosphate
Left side:
- nonaflavuxanthin: CHEBI:139514; formula C45H64O, charge 0; SMILES C=C(C)C(C/C=C(\C)CO)CC/C(C)=C/C=C/C(C)=C/C=C/C(C)=C/C=C/C=C(C)/C=C/C=C(C)/C=C/C=C(\C)CCC=C(C)C
- dimethylallyl diphosphate [prenyl diphosphate(3−)]: CHEBI:57623; formula C5H9O7P2, charge -3; SMILES CC(C)=CCOP(=O)([O-])OP(=O)([O-])[O-]
- A [hydrogen acceptor]: CHEBI:13193; formula R, charge 0; SMILES *
- H2O [water]: CHEBI:15377; formula H2O, charge 0; SMILES O
Right side:
- flavuxanthin: CHEBI:139515; formula C50H72O2, charge 0; SMILES C=C(C)C(C/C=C(\C)CO)CC/C(C)=C/C=C/C(C)=C/C=C/C(C)=C/C=C/C=C(C)/C=C/C=C(C)/C=C/C=C(\C)CCC(C/C=C(\C)CO)C(=C)C
- AH2 [hydrogen donor]: CHEBI:17499; formula H2R, charge 0; SMILES [H]*[H]
- diphosphate [diphosphate(3−)]: CHEBI:33019; formula HO7P2, charge -3; SMILES O=P([O-])([O-])OP(=O)([O-])O
Reaction SMILES (left to right): C=C(C)C(C/C=C(\C)CO)CC/C(C)=C/C=C/C(C)=C/C=C/C(C)=C/C=C/C=C(C)/C=C/C=C(C)/C=C/C=C(\C)CCC=C(C)C.CC(C)=CCOP(=O)([O-])OP(=O)([O-])[O-].*.[H]O[H]>>C=C(C)C(C/C=C(\C)CO)CC/C(C)=C/C=C/C(C)=C/C=C/C(C)=C/C=C/C=C(C)/C=C/C=C(C)/C=C/C=C(\C)CCC(C/C=C(\C)CO)C(=C)C.[H]*[H].O=P([O-])([O-])OP(=O)([O-])O
Status: approved, chemically balanced.

Enzymes curated in Swiss-Prot (2 proteins, 2 organisms):
- Corynebacterium glutamicum (Brevibacterium saccharolyticum): crtEb (Q93QX2; experimental; PMID:11432736)
- Corynebacterium glutamicum (strain ATCC 13032 / DSM 20300 / JCM 1318 / BCRC 11384 / CCUG 27702 / LMG 3730 / NBRC 12168 / NCIMB 10025 / NRRL B-2784 / 534): crtEb (Q8NSP8; by similarity)

Literature: PMID:20802040, PMID:22963379, PMID:11511870, PMID:11432736

Enzyme classification: EC 2.5.1.149, lycopene elongase/hydratase (flavuxanthin-forming)
Cross-references: MetaCyc RXN18HP-9
Rhea entry RHEA:56128.
